Type: protein
Organism: Homo sapiens

Targets:
[this protein] up-regulates the activity of PTHLH by binding. PMID 8683730
[this protein] down-regulates the activity of PTHLH by cleavage at Ser22, Pro21. PMID 8753751

Regulator: KLK3
Identifier: P07288
Protein name: Prostate-specific antigen